GPR146 (Homo sapiens): relations recorded in Comparative Toxicogenomics Database
Gene-to-gene relations here were derived automatically, often by joining two papers through a shared chemical. They need not mean that one gene acts on the other.

GPR146 has its expression controlled by PIK3CA [PMID 20453058].
GPR146 is affected by 17beta-estradiol [PMID 31614463]; 2,3,7,8-tetrachlorodibenzodioxine [PMID 19933214, 20106945, 21632981]; 4,4'-sulfonyldiphenol [PMID 27685785]; BKM120 [PMID 36139627]; aflatoxin B1 [PMID 27153756, 30157460]; all-trans-retinoic acid [PMID 33167477]; atrazine [PMID 22378314]; bis(2-ethylhexyl) phthalate [PMID 31163220]; dioxygen [PMID 24403227]; kojic acid [PMID 16595896]; motexafin gadolinium [PMID 16357179]; nickel atom [PMID 25583101]; paracetamol [PMID 21420995]; propanal [PMID 26079696]; quercetin [PMID 21632981]; silicon dioxide [PMID 25895662]; sotorasib [PMID 36139627]; sunitinib [PMID 31533062]; trametinib [PMID 36139627]; trichostatin A [PMID 28542535]; valproic acid [PMID 29154799]; zinc acetate [PMID 16357179].